Possible Homo sapiens genes, matched automatically to the figure's text: C5AR1, C3, ACE2

Caption: (1) SARS‐CoV‐2 attaches to type II alveolar epithelial cell (AEC‐II) receptor angiotensin‐converting enzyme 2 (ACE2). (2) Complement activation is initiated upon recognition of viral glycans by lectins (e.g. collectin‐11 and ficolin‐1, which are secreted by AEC‐II) complexed with MBL‐associated serine proteases (MASPs) including MASP‐2. Direct binding of MASP‐2 to the N protein of SARS‐CoV‐2 has also been suggested to initiate lectin pathway activation (preprint: Gao et al, ). (3) Complement deposition and MAC formation on AECs cause inflammasome activation and cell damage. (4) Release of complement C5a increases vascular permeability and recruitment/activation of polymorphs (PMN) and monocytes (MC) to the alveolus. (5) Monocytes differentiated into inflammatory macrophages (MΦ) overproduce pro‐inflammatory cytokines in response to C3a and C5a stimulation. (6) Endothelial cell (EC) activation by C5a and MAC predisposes to thrombus formation, further enhanced through MBL recognition of viral particles in the vascular compartment leading to cleavage of thrombin and fibrinogen by MASPs.
Paper: Rationale for targeting complement in COVID‐19. Anastasia Polycarpou, et al. EMBO Mol Med. 2020 Aug 7;12(8):e12642. PMC7323084, F4
Pathway figure: Rationale for targeting complement in COVID‐19
